Mouse Irf6 PMID:19527266
Organism: Mus musculus
Type: Gene Ontology causal activity model

Activities:
1. activity of Irf6 [direct assay: PMID 19527266]
   occurs in: apical part of cell [PMID 19527266]

2. activity of Irf6 [direct assay: PMID 19527266]
   part of: cellular localization [PMID 19527266]

3. activity of Irf6 [direct assay: PMID 19527266]
   occurs in: mammary gland [PMID 19527266]

4. activity of Serpinb5 [direct assay: PMID 19527266]
   occurs in: mammary gland [PMID 19527266]

5. activity of Serpinb5 [direct assay: PMID 19527266]
   occurs in: apical part of cell [PMID 19527266]

6. activity of Serpinb5 [direct assay: PMID 19527266]
   occurs in: cell surface [PMID 19527266]

Gene products: Irf6, Serpinb5